Candidate Homo sapiens genes, from OCR of the figure and alias matching: AR, JAK1, STAT3, IL6R, PTEN

Caption: Simplified schema for AR-mediated target gene transcriptional response. DHT-bound AR dissociates from chaperone proteins (HSPs) and other interacting proteins, exposing AR’s nuclear localization signal and facilitating receptor’s nuclear import. Upon recruitment to androgen response elements of AR target genes, the hormone-bound AR interacts with various coregulators leading to target gene transcriptional response. An androgen-independent pathway may also drive AR activation and its cytoplasm to nucleus transfer subsequent to AR phosphorylation by various kinases. DHT: 5α-dihydrotestosterone; HSPs: heat shock proteins; FKBP52: forskolin-binding protein 52; IL6-R: interleukin 6 receptor; RTK: receptor tyrosine kinase.
Paper: Precision Targets for Intercepting the Lethal Progression of Prostate Cancer: Potential Avenues for Personalized Therapy. Max Christenson, et al. Cancers (Basel). 2022 Feb;14(4):892. PMC8870390, F1
Pathway figure: Precision Targets for Intercepting the Lethal Progression of Prostate Cancer: Potential Avenues for Personalized Therapy
